OptFlux repository model iMH805_775: Methane Metabolism
Organism: Saccharomyces cerevisiae
4 reactions.

1. S-Formylglutathione hydralase, EC 3.1.2.12
   S-Formylglutathione + H2O ⇌ Formate + Reduced glutathione + H+  (cytoplasm)

2. formate dehydrogenase
   Formate + NAD+ ⇌ CO2 + NADH  (cytoplasm)

3. formate dehydrogenase
   Formate + NAD+ ⇌ CO2 + NADH  (cytoplasm)

4. formate dehydrogenase, EC 1.2.1.2
   Formate + NAD+ ⇌ CO2 + NADH  (cytoplasm)